Organism: Homo sapiens
Category: Metabolite Pathway / Metabolic

## Summary
Phosphatidylcholines (PC) are a class of phospholipids that incorporate a phosphocholine headgroup into a diacylglycerol backbone. They are the most abundant phospholipid in eukaryotic cell membranes and has both structural and signalling roles. In eukaryotes, there exist two phosphatidylcholine biosynthesis pathways: the Kennedy pathway and the methylation pathway. The Kennedy pathway begins with the direct phosphorylation of free choline into phosphocholine followed by conversion into CDP-choline and subsequently phosphatidylcholine. It is the major synthesis route in animals. The methylation pathway involves the 3 successive methylations of phosphatidylethanolamine to form phosphatidylcholine. The first reaction of the Kennedy pathway involves the cytosol-localized enzyme choline/ethanolamine kinase catalyzing the conversion of choline into phosphocholine. Second, choline-phosphate cytidylyltransferase, localized to the endoplasmic reticulum membrane, catalyzes the conversion of phosphocholine to CDP-choline. Last, choline/ethanolaminephosphotransferase catalyzes phosphatidylcholine biosynthesis from CDP-choline. It requires either magnesium or manganese ions as cofactors. A parallel Kennedy pathway forms phosphatidylethanolamine from ethanolamine - the only difference being a different enzyme, ethanolamine-phosphate cytidylyltransferase, catalyzing the second step. Phosphatidylethanolamine is also synthesized from phosphatidylserine in the mitochondrial membrane by phosphatidylserine decarboxylase. Phosphatidylethanolamine funnels into the methylation pathway in which phosphatidylethanolamine N-methyltransferase (PEMT) then catalyzes three sequential N-methylation steps to convert phosphatidylethanolamine to phosphatidylcholine. PEMT uses S-adenosyl-L-methionine as a methyl donor.

## Proteins
Phosphatidylethanolamine N-methyltransferase (PEMT, Q9UBM1); Phosphatidylserine decarboxylase proenzyme (PISD, Q9UG56); Ethanolamine-phosphate cytidylyltransferase (PCYT2, Q99447); Choline/ethanolaminephosphotransferase 1 (CEPT1, Q9Y6K0); Choline kinase alpha (CHKA, P35790); Choline-phosphate cytidylyltransferase A (PCYT1A, P49585)

## Metabolites
Adenosine diphosphate; Adenosine triphosphate; CDP-Choline; CDP-Ethanolamine; Carbon dioxide; Choline; Cytidine monophosphate; Cytidine triphosphate; DG(9M5/9M5/0:0); Ethanolamine; Hydrogen Ion; O-Phosphoethanolamine; PC(9M5/9M5); PE(9M5/9M5); PE-NMe(9M5/9M5); PE-NMe2(9M5/9M5); PS(9M5/9M5); Phosphorylcholine; Pyrophosphate; S-Adenosylhomocysteine; S-Adenosylmethionine

## Reactions
1. Ethanolamine + Adenosine triphosphate => Adenosine diphosphate + Hydrogen Ion + O-Phosphoethanolamine; catalyst: Choline kinase alpha (CHKA); EC 2.7.1.82
2. Cytidine triphosphate + O-Phosphoethanolamine => CDP-Ethanolamine + Pyrophosphate; catalyst: Ethanolamine-phosphate cytidylyltransferase (PCYT2); EC 2.7.7.14
3. CDP-Ethanolamine + DG(9M5/9M5/0:0) => Cytidine monophosphate + PE(9M5/9M5); catalyst: Choline/ethanolaminephosphotransferase 1 (CEPT1)
4. PE(9M5/9M5) + S-Adenosylmethionine => S-Adenosylhomocysteine + PE-NMe(9M5/9M5); catalyst: Phosphatidylethanolamine N-methyltransferase (PEMT)
5. PE-NMe(9M5/9M5) + S-Adenosylmethionine => S-Adenosylhomocysteine + PE-NMe2(9M5/9M5); catalyst: Phosphatidylethanolamine N-methyltransferase (PEMT); EC 2.1.1.71
6. PE-NMe2(9M5/9M5) + S-Adenosylmethionine => S-Adenosylhomocysteine + PC(9M5/9M5); catalyst: Phosphatidylethanolamine N-methyltransferase (PEMT); EC 2.1.1.71
7. Choline + Adenosine triphosphate => Adenosine diphosphate + Phosphorylcholine; catalyst: Choline kinase alpha (CHKA)
8. Cytidine triphosphate + Phosphorylcholine => CDP-Choline + Pyrophosphate; catalyst: Choline-phosphate cytidylyltransferase A (PCYT1A); EC 2.7.7.15
9. DG(9M5/9M5/0:0) + CDP-Choline => Cytidine monophosphate + Hydrogen Ion + PC(9M5/9M5); catalyst: Choline/ethanolaminephosphotransferase 1 (CEPT1)
10. PS(9M5/9M5) => PE(9M5/9M5) + Carbon dioxide; catalyst: Phosphatidylserine decarboxylase proenzyme (PISD)

## References
PMID 19915674, PMID 22791820, PMID 10893425, PMID 24387990, PMID 24387991, PMID 7918629, PMID 9083101, PMID 14702039

Pathway: Phosphatidylcholine Biosynthesis PC(9M5/9M5) (SMP0030321, PW031203)